Organism: Homo sapiens
Source: DIANA-TarBase

Experimentally supported targets (17):
BACH1 DCAF8 CLIC4 SETDB1 EIF2AK2 CDK13 TBL1XR1 DAZAP2 CDKN1A CALM1 ZCCHC2 YOD1 ATG9A HDGF CSNK2A1 IRF4 CMPK1

microRNA: hsa-miR-155-3p
